Urea Cycle in Mycobacterium tuberculosis H37Rv
Subsystem of OptFlux repository model iNJ661m, a genome-scale metabolic model of Mycobacterium tuberculosis H37Rv. It holds 9 reactions and 7 genes.

- N2-Acetyl-L-ornithine + 2-Oxoglutarate ⇌ N-Acetyl-L-glutamate-5-semialdehyde + L-Glutamate in the cytoplasm. acetylornithine transaminase (EC 2.6.1.11), encoded by argD [Rv1655].
- N-Acetyl-L-glutamate-5-semialdehyde + Nicotinamide-adenine-dinucleotide-phosphate + Phosphate ⇌ N-Acetyl-L-glutamyl-5-phosphate + H + Nicotinamide-adenine-dinucleotide-phosphate-reduced in the cytoplasm. N acetyl g glutamyl phosphate reductase (EC 1.2.1.38), encoded by argC [Rv1652].
- L-Glutamate-5-phosphate + H + Nicotinamide-adenine-dinucleotide-phosphate-reduced → L-Glutamate-5-semialdehyde + Nicotinamide-adenine-dinucleotide-phosphate + Phosphate in the cytoplasm. glutamate 5 semialdehyde dehydrogenase (EC 1.2.1.41), encoded by proA [Rv2427c].
- Acetyl-CoA + L-Glutamate → N-Acetyl-L-glutamate + Coenzyme-A + H in the cytoplasm. N acetylglutamate synthase (EC 2.3.1.1), encoded by argJ [Rv1653].
- N-Acetyl-L-glutamate + ATP → N-Acetyl-L-glutamyl-5-phosphate + ADP in the cytoplasm. acetylglutamate kinase (EC 2.7.2.8), encoded by argB [Rv1654].
- N2-Acetyl-L-ornithine + L-Glutamate ⇌ N-Acetyl-L-glutamate + Ornithine in the cytoplasm. ornithine transacetylase (EC 2.3.1.35), encoded by argJ [Rv1653].
- ATP + L-Glutamate → ADP + L-Glutamate-5-phosphate in the cytoplasm. glutamate 5 kinase (EC 2.7.2.11), encoded by proB [Rv2439c].
- L-Glutamate-5-phosphate + H + Nicotinamide-adenine-dinucleotide-reduced → L-Glutamate-5-semialdehyde + Nicotinamide-adenine-dinucleotide + Phosphate in the cytoplasm. glutamate 5 semialdehyde dehydrogenase (EC 1.2.1.41), encoded by proA [Rv2427c].
- S-Adenosylmethioninamine + Putrescine → 5-Methylthioadenosine + H + Spermidine in the cytoplasm. spermidine synthase (EC 2.5.1.16), encoded by speE [Rv2601].